SLC14A2
Organism: Homo sapiens
Identifier: Q15849
Protein name: Urea transporter 2

Regulation collected from pathway and interaction resources:
1. AR (Androgen receptor) regulates transcription of SLC14A2 [HTRIdb; PMID 20610535]
2. FOXP3 (Forkhead box protein P3) regulates transcription of SLC14A2 [HTRIdb; PMID 20554955]
3. NR3C1 (Glucocorticoid receptor) induces transcription of SLC14A2 [ExTRI, NTNU.Curated; PMID 11934695]
4. Transcription factors without a cited paper, each regulates transcription of SLC14A2: E2F1 [PAZAR, RegNetwork, TRED, DoRothEA confidence A]
5. Binding partners, no direction known: SNAPIN [IntAct, Lit-BM-17; PMID 17702749]; TMEM97 [HuRI, IntAct; PMID 32296183]

Intercellular roles and location: cell surface, extracellular, intracellular, plasma membrane, receptor, transmembrane, transporter